iECO111_1330: Glycerophospholipid Metabolism (part 1 of 2)
Organism: Escherichia coli O111:H- str. 11128
246 reactions and 24 genes.

reaction | equation | compartment | EC | gene rule | PMID
ACPPAT120: Acyl-(acyl carrier protein):phosphate acyltransferase (C12:0) | Dodecanoyl-ACP (n-C12:0ACP) + H+ + Phosphate → Acyl carrier protein + Dodecanoly-phosphate (n-C12:0) | cytosol | - | acpP and plsX | -
APG3PAT120: Acyl-phosphate:glycerol-3-phosphate acyltransferase (C12:0) | Dodecanoly-phosphate (n-C12:0) + Glycerol 3-phosphate → 1-dodecanoyl-sn-glycerol 3-phosphate + H+ + Phosphate | cytosol | - | ygiH | -
AGPAT120: 1-tetradecanoyl-sn-glycerol 3-phosphate O-acyltransferase (n-C12:0) | 1-dodecanoyl-sn-glycerol 3-phosphate + Dodecanoyl-ACP (n-C12:0ACP) → Acyl carrier protein + 1,2-didodecanoyl-sn-glycerol 3-phosphate | cytosol | 2.3.1.51 | plsC | -
DASYN120: CDP-diacylglycerol synthetase (n-C12:0) | CTP + H+ + 1,2-didodecanoyl-sn-glycerol 3-phosphate → CDP-1,2-didodecanoylglycerol + Diphosphate | cytosol | 2.7.7.41 | cdsA | -
CDAPPA120: CDP-Diacylglycerol pyrophostatase (n-C12:0) | CDP-1,2-didodecanoylglycerol + H2O → CMP + 2 H+ + 1,2-didodecanoyl-sn-glycerol 3-phosphate | cytosol | 3.6.1.26 | cdh | -
PAPA120: Phosphatidate phosphatase (n-C12:0) | H2O + 1,2-didodecanoyl-sn-glycerol 3-phosphate → 1,2-Diacyl-sn-glycerol (didodecanoyl, n-C12:0) + Phosphate | cytosol | - | pgpB | -
DAGK120: Diacylglycerol kinase (n-C12:0) | 1,2-Diacyl-sn-glycerol (didodecanoyl, n-C12:0) + ATP → ADP + H+ + 1,2-didodecanoyl-sn-glycerol 3-phosphate | cytosol | - | dgkA | -
PSSA120: Phosphatidylserine syntase (n-C12:0) | CDP-1,2-didodecanoylglycerol + L-Serine → CMP + H+ + Phosphatidylserine (didodecanoyl, n-C12:0) | cytosol | 2.7.8.8 | pssA | -
PSD120: Phosphatidylserine decarboxylase (n-C12:0) | H+ + Phosphatidylserine (didodecanoyl, n-C12:0) → CO2 + Phosphatidylethanolamine (didodecanoyl, n-C12:0) | cytosol | 4.1.1.65 | psd | -
PGSA120: Phosphatidylglycerol synthase (n-C12:0) | CDP-1,2-didodecanoylglycerol + Glycerol 3-phosphate → CMP + H+ + Phosphatidylglycerophosphate (didodecanoyl, n-C12:0) | cytosol | 2.7.8.5 | pgsA | -
PGPP120: Phosphatidylglycerol phosphate phosphatase (n-C14:0) | H2O + Phosphatidylglycerophosphate (didodecanoyl, n-C12:0) → Phosphatidylglycerol (didodecanoyl, n-C12:0) + Phosphate | cytosol | 3.1.3.27 | pgpB or pgpA | -
LPLIPAL2ATE120: Lysophospholipase L2 (acyltransferase, 2-acyl-glycerophosphoethanolamine, n-C12:0) | 2-Acyl-sn-glycero-3-phosphoethanolamine (n-C12:0) + Phosphatidylglycerol (didodecanoyl, n-C12:0) → Acyl phosphatidylglycerol (n-C12:0) + Sn-Glycero-3-phosphoethanolamine | cytosol | - | pldB | -
GPDDA2: Glycerophosphodiester phosphodiesterase (Glycerophosphoethanolamine) | Sn-Glycero-3-phosphoethanolamine + H2O → Ethanolamine + Glycerol 3-phosphate + H+ | cytosol | 3.1.4.46, 3.1.4.2 | ugpQ | -
APG3PAT140: Acyl-phosphate:glycerol-3-phosphate acyltransferase (C14:0) | Glycerol 3-phosphate + Tetradecanoyl-phosphate (n-C14:0) → 1-tetradecanoyl-sn-glycerol 3-phosphate + H+ + Phosphate | cytosol | - | ygiH | -
AGPAT140: 1-tetradecanoyl-sn-glycerol 3-phosphate O-acyltransferase (n-C14:0) | 1-tetradecanoyl-sn-glycerol 3-phosphate + Myristoyl-ACP (n-C14:0ACP) → Acyl carrier protein + 1,2-ditetradecanoyl-sn-glycerol 3-phosphate | cytosol | 2.3.1.51 | plsC | -
DASYN140: CDP-diacylglycerol synthetase (n-C14:0) | CTP + H+ + 1,2-ditetradecanoyl-sn-glycerol 3-phosphate → CDP-1,2-ditetradecanoylglycerol + Diphosphate | cytosol | 2.7.7.41 | cdsA | -
CDAPPA140: CDP-Diacylglycerol pyrophostatase (n-C14:0) | CDP-1,2-ditetradecanoylglycerol + H2O → CMP + 2 H+ + 1,2-ditetradecanoyl-sn-glycerol 3-phosphate | cytosol | 3.6.1.26 | cdh | -
PAPA140: Phosphatidate phosphatase (n-C14:0) | H2O + 1,2-ditetradecanoyl-sn-glycerol 3-phosphate → 1,2-Diacyl-sn-glycerol (ditetradecanoyl, n-C14:0) + Phosphate | cytosol | - | pgpB | -
DAGK140: Diacylglycerol kinase (n-C14:0) | 1,2-Diacyl-sn-glycerol (ditetradecanoyl, n-C14:0) + ATP → ADP + H+ + 1,2-ditetradecanoyl-sn-glycerol 3-phosphate | cytosol | - | dgkA | -
PSSA140: Phosphatidylserine syntase (n-C14:0) | CDP-1,2-ditetradecanoylglycerol + L-Serine → CMP + H+ + Phosphatidylserine (ditetradecanoyl, n-C14:0) | cytosol | - | pssA | -
PSD140: Phosphatidylserine decarboxylase (n-C14:0) | H+ + Phosphatidylserine (ditetradecanoyl, n-C14:0) → CO2 + Phosphatidylethanolamine (ditetradecanoyl, n-C14:0) | cytosol | - | psd | -
PGSA140: Phosphatidylglycerol synthase (n-C14:0) | CDP-1,2-ditetradecanoylglycerol + Glycerol 3-phosphate → CMP + H+ + Phosphatidylglycerophosphate (ditetradecanoyl, n-C14:0) | cytosol | - | pgsA | -
PGPP140: Phosphatidylglycerol phosphate phosphatase (n-C14:0) | H2O + Phosphatidylglycerophosphate (ditetradecanoyl, n-C14:0) → Phosphatidylglycerol (ditetradecanoyl, n-C14:0) + Phosphate | cytosol | - | pgpB or pgpA | -
LPLIPAL2ATE140: Lysophospholipase L2 (acyltransferase, 2-acyl-glycerophosphoethanolamine, n-C14:0) | 2-Acyl-sn-glycero-3-phosphoethanolamine (n-C14:0) + Phosphatidylglycerol (ditetradecanoyl, n-C14:0) → Acyl phosphatidylglycerol (n-C14:0) + Sn-Glycero-3-phosphoethanolamine | cytosol | - | pldB | -
LPLIPAL2ATG140: Lysophospholipase L2 (acyltransferase, 2-acyl-glycerophosphoglycerol, n-C14:0) | 2-Acyl-sn-glycero-3-phosphoglycerol (n-C14:0) + Phosphatidylglycerol (ditetradecanoyl, n-C14:0) → Acyl phosphatidylglycerol (n-C14:0) + Glycerophosphoglycerol | cytosol | - | pldB | -
GPDDA4: Glycerophosphodiester phosphodiesterase (Glycerophosphoglycerol) | Glycerophosphoglycerol + H2O → Glycerol 3-phosphate + Glycerol + H+ | cytosol | 3.1.4.46 | ugpQ | -
APG3PAT141: Acyl-phosphate:glycerol-3-phosphate acyltransferase (C14:1) | Glycerol 3-phosphate + Tetradecanoyl-phosphate (n-C14:1) → 1-tetradec-7-enoyl-sn-glycerol 3-phosphate + H+ + Phosphate | cytosol | - | ygiH | -
AGPAT141: 1-tetradec-7-enoyl-sn-glycerol 3-phosphate O-acyltransferase (n-C14:1) | 1-tetradec-7-enoyl-sn-glycerol 3-phosphate + Cis-tetradec-7-enoyl-[acyl-carrier protein] (n-C14:1) → Acyl carrier protein + 1,2-ditetradec-7-enoyl-sn-glycerol 3-phosphate | cytosol | 2.3.1.51 | plsC | -
DASYN141: CDP-diacylglycerol synthetase (n-C14:1) | CTP + H+ + 1,2-ditetradec-7-enoyl-sn-glycerol 3-phosphate → CDP-1,2-ditetradec-7-enoylglycerol + Diphosphate | cytosol | 2.7.7.41 | cdsA | -
CDAPPA141: CDP-Diacylglycerol pyrophostatase (n-C14:1) | CDP-1,2-ditetradec-7-enoylglycerol + H2O → CMP + 2 H+ + 1,2-ditetradec-7-enoyl-sn-glycerol 3-phosphate | cytosol | 3.6.1.26 | cdh | -
PAPA141: Phosphatidate phosphatase (n-C14:1) | H2O + 1,2-ditetradec-7-enoyl-sn-glycerol 3-phosphate → 1,2-Diacyl-sn-glycerol (ditetradec-7-enoyl, n-C14:1) + Phosphate | cytosol | - | pgpB | -
DAGK141: Diacylglycerol kinase (n-C14:1) | 1,2-Diacyl-sn-glycerol (ditetradec-7-enoyl, n-C14:1) + ATP → ADP + H+ + 1,2-ditetradec-7-enoyl-sn-glycerol 3-phosphate | cytosol | - | dgkA | -
PSSA141: Phosphatidylserine syntase (n-C14:1) | CDP-1,2-ditetradec-7-enoylglycerol + L-Serine → CMP + H+ + Phosphatidylserine (ditetradec-7-enoyl, n-C14:1) | cytosol | - | pssA | -
PSD141: Phosphatidylserine decarboxylase (n-C14:1) | H+ + Phosphatidylserine (ditetradec-7-enoyl, n-C14:1) → CO2 + Phosphatidylethanolamine (ditetradec-7-enoyl, n-C14:1) | cytosol | - | psd | -
PGSA141: Phosphatidylglycerol synthase (n-C14:1) | CDP-1,2-ditetradec-7-enoylglycerol + Glycerol 3-phosphate → CMP + H+ + Phosphatidylglycerophosphate (ditetradec-7-enoyl, n-C14:1) | cytosol | - | pgsA | -
PGPP141: Phosphatidylglycerol phosphate phosphatase (n-C14:1) | H2O + Phosphatidylglycerophosphate (ditetradec-7-enoyl, n-C14:1) → Phosphatidylglycerol (ditetradec-7-enoyl, n-C14:1) + Phosphate | cytosol | - | pgpB or pgpA | -
LPLIPAL2ATE141: Lysophospholipase L2 (acyltransferase, 2-acyl-glycerophosphoethanolamine, n-C14:1) | 2-Acyl-sn-glycero-3-phosphoethanolamine (n-C14:1) + Phosphatidylglycerol (ditetradec-7-enoyl, n-C14:1) → Acyl phosphatidylglycerol (n-C14:1) + Sn-Glycero-3-phosphoethanolamine | cytosol | - | pldB | -
LPLIPAL2ATG141: Lysophospholipase L2 (acyltransferase, 2-acyl-glycerophosphoglycerol, n-C14:1) | 2-Acyl-sn-glycero-3-phosphoglycerol (n-C14:1) + Phosphatidylglycerol (ditetradec-7-enoyl, n-C14:1) → Acyl phosphatidylglycerol (n-C14:1) + Glycerophosphoglycerol | cytosol | - | pldB | -
APG3PAT160: Acyl-phosphate:glycerol-3-phosphate acyltransferase (C16:0) | Glycerol 3-phosphate + Hexadecanoyl-phosphate (n-C16:0) → 1-hexadecanoyl-sn-glycerol 3-phosphate + H+ + Phosphate | cytosol | - | ygiH | -
AGPAT160: 1-hexadecanoyl-sn-glycerol 3-phosphate O-acyltransferase (n-C16:0) | 1-hexadecanoyl-sn-glycerol 3-phosphate + Palmitoyl-ACP (n-C16:0ACP) → Acyl carrier protein + 1,2-dihexadecanoyl-sn-glycerol 3-phosphate | cytosol | 2.3.1.51 | plsC | -
DASYN160: CDP-diacylglycerol synthetase (n-C16:0) | CTP + H+ + 1,2-dihexadecanoyl-sn-glycerol 3-phosphate → CDP-1,2-dihexadecanoylglycerol + Diphosphate | cytosol | 2.7.7.41 | cdsA | -
CDAPPA160: CDP-Diacylglycerol pyrophostatase (n-C16:0) | CDP-1,2-dihexadecanoylglycerol + H2O → CMP + 2 H+ + 1,2-dihexadecanoyl-sn-glycerol 3-phosphate | cytosol | 3.6.1.26 | cdh | -
PAPA160: Phosphatidate phosphatase (n-C16:0) | H2O + 1,2-dihexadecanoyl-sn-glycerol 3-phosphate → 1,2-Diacyl-sn-glycerol (dihexadecanoyl, n-C16:0) + Phosphate | cytosol | 3.1.3.4 | pgpB | -
DAGK160: Diacylglycerol kinase (n-C16:0) | 1,2-Diacyl-sn-glycerol (dihexadecanoyl, n-C16:0) + ATP → ADP + H+ + 1,2-dihexadecanoyl-sn-glycerol 3-phosphate | cytosol | 2.7.1.107 | dgkA | -
PSSA160: Phosphatidylserine syntase (n-C16:0) | CDP-1,2-dihexadecanoylglycerol + L-Serine → CMP + H+ + Phosphatidylserine (dihexadecanoyl, n-C16:0) | cytosol | 2.7.8.8 | pssA | -
PSD160: Phosphatidylserine decarboxylase (n-C16:0) | H+ + Phosphatidylserine (dihexadecanoyl, n-C16:0) → CO2 + Phosphatidylethanolamine (dihexadecanoyl, n-C16:0) | cytosol | 4.1.1.65 | psd | -
PGSA160: Phosphatidylglycerol synthase (n-C16:0) | CDP-1,2-dihexadecanoylglycerol + Glycerol 3-phosphate → CMP + H+ + Phosphatidylglycerophosphate (dihexadecanoyl, n-C16:0) | cytosol | 2.7.8.5 | pgsA | -
PGPP160: Phosphatidylglycerol phosphate phosphatase (n-C16:0) | H2O + Phosphatidylglycerophosphate (dihexadecanoyl, n-C16:0) → Phosphatidylglycerol (dihexadecanoyl, n-C16:0) + Phosphate | cytosol | 3.1.3.27 | pgpA or pgpB | -
LPLIPAL2ATE160: Lysophospholipase L2 (acyltransferase, 2-acyl-glycerophosphoethanolamine, n-C16:0) | 2-Acyl-sn-glycero-3-phosphoethanolamine (n-C16:0) + Phosphatidylglycerol (dihexadecanoyl, n-C16:0) → Acyl phosphatidylglycerol (n-C16:0) + Sn-Glycero-3-phosphoethanolamine | cytosol | - | pldB | -
LPLIPAL2ATG160: Lysophospholipase L2 (acyltransferase, 2-acyl-glycerophosphoglycerol, n-C16:0) | 2-Acyl-sn-glycero-3-phosphoglycerol (n-C16:0) + Phosphatidylglycerol (dihexadecanoyl, n-C16:0) → Acyl phosphatidylglycerol (n-C16:0) + Glycerophosphoglycerol | cytosol | - | pldB | -
APG3PAT161: Acyl-phosphate:glycerol-3-phosphate acyltransferase (C16:1) | Glycerol 3-phosphate + Hexadecanoyl-phosphate (n-C16:1) → 1-hexadec-9-enoyl-sn-glycerol 3-phosphate + H+ + Phosphate | cytosol | - | ygiH | -
AGPAT161: 1-hexadec-7-enoyl-sn-glycerol 3-phosphate O-acyltransferase (n-C16:1) | 1-hexadec-9-enoyl-sn-glycerol 3-phosphate + Cis-hexadec-9-enoyl-[acyl-carrier protein] (n-C16:1) → Acyl carrier protein + 1,2-dihexadec-9-enoyl-sn-glycerol 3-phosphate | cytosol | 2.3.1.51 | plsC | -
DASYN161: CDP-diacylglycerol synthetase (n-C16:1) | CTP + H+ + 1,2-dihexadec-9-enoyl-sn-glycerol 3-phosphate → CDP-1,2-dihexadec-9-enoylglycerol + Diphosphate | cytosol | 2.7.7.41 | cdsA | -
CDAPPA161: CDP-Diacylglycerol pyrophostatase (n-C16:1) | CDP-1,2-dihexadec-9-enoylglycerol + H2O → CMP + 2 H+ + 1,2-dihexadec-9-enoyl-sn-glycerol 3-phosphate | cytosol | 3.6.1.26 | cdh | -
PAPA161: Phosphatidate phosphatase (n-C16:1) | H2O + 1,2-dihexadec-9-enoyl-sn-glycerol 3-phosphate → 1,2-Diacyl-sn-glycerol (dihexadec-9-enoyl, n-C16:1) + Phosphate | cytosol | - | pgpB | -
DAGK161: Diacylglycerol kinase (n-C16:1) | 1,2-Diacyl-sn-glycerol (dihexadec-9-enoyl, n-C16:1) + ATP → ADP + H+ + 1,2-dihexadec-9-enoyl-sn-glycerol 3-phosphate | cytosol | - | dgkA | -
PSSA161: Phosphatidylserine syntase (n-C16:1) | CDP-1,2-dihexadec-9-enoylglycerol + L-Serine → CMP + H+ + Phosphatidylserine (dihexadec-9-enoyl, n-C16:1) | cytosol | 2.7.8.8 | pssA | -
PSD161: Phosphatidylserine decarboxylase (n-C16:1) | H+ + Phosphatidylserine (dihexadec-9-enoyl, n-C16:1) → CO2 + Phosphatidylethanolamine (dihexadec-9enoyl, n-C16:1) | cytosol | 4.1.1.65 | psd | -
CFAS160E: Cyclopropane fatty acid synthase (Phosphatidylethanolamine, n-C16:0) | 2 S-Adenosyl-L-methionine + Phosphatidylethanolamine (dihexadec-9enoyl, n-C16:1) → 2 S-Adenosyl-L-homocysteine + Cyclopropane phosphatidylethanolamine (dihexadec-9,10-cyclo-anoyl, n-C16:0 cyclo) + 2 H+ | cytosol | 2.1.1.79 | cfa | -
PGSA161: Phosphatidylglycerol synthase (n-C16:1) | CDP-1,2-dihexadec-9-enoylglycerol + Glycerol 3-phosphate → CMP + H+ + Phosphatidylglycerophosphate (dihexadec-9-enoyl, n-C16:1) | cytosol | 2.7.8.5 | pgsA | -
PGPP161: Phosphatidylglycerol phosphate phosphatase (n-C16:1) | H2O + Phosphatidylglycerophosphate (dihexadec-9-enoyl, n-C16:1) → Phosphatidylglycerol (dihexadec-9-enoyl, n-C16:1) + Phosphate | cytosol | 3.1.3.27 | pgpB or pgpA | -
CFAS160G: Cyclopropane fatty acid synthase (Phosphatidylglycerol, n-C16:0) | 2 S-Adenosyl-L-methionine + Phosphatidylglycerol (dihexadec-9-enoyl, n-C16:1) → 2 S-Adenosyl-L-homocysteine + Cyclopropane phosphatidylglycerol (dihexadec-9,10-cyclo-anoyl, n-C16:0 cyclo) + 2 H+ | cytosol | 2.1.1.79 | cfa | -
LPLIPAL2ATE161: Lysophospholipase L2 (acyltransferase, 2-acyl-glycerophosphoethanolamine, n-C16:1) | 2-Acyl-sn-glycero-3-phosphoethanolamine (n-C16:1) + Phosphatidylglycerol (dihexadec-9-enoyl, n-C16:1) → Acyl phosphatidylglycerol (n-C16:1) + Sn-Glycero-3-phosphoethanolamine | cytosol | - | pldB | -
LPLIPAL2ATG161: Lysophospholipase L2 (acyltransferase, 2-acyl-glycerophosphoglycerol, n-C16:1) | 2-Acyl-sn-glycero-3-phosphoglycerol (n-C16:1) + Phosphatidylglycerol (dihexadec-9-enoyl, n-C16:1) → Acyl phosphatidylglycerol (n-C16:1) + Glycerophosphoglycerol | cytosol | - | pldB | -
APG3PAT180: Acyl-phosphate:glycerol-3-phosphate acyltransferase (C18:0) | Glycerol 3-phosphate + Octadecanoyl-phosphate (n-C18:0) → 1-octadecanoyl-sn-glycerol 3-phosphate + H+ + Phosphate | cytosol | - | ygiH | -
AGPAT180: 1-octadecanoyl-sn-glycerol 3-phosphate O-acyltransferase (n-C18:0) | 1-octadecanoyl-sn-glycerol 3-phosphate + Octadecanoyl-ACP (n-C18:0ACP) → Acyl carrier protein + 1,2-dioctadecanoyl-sn-glycerol 3-phosphate | cytosol | 2.3.1.51 | plsC | -
DASYN180: CDP-diacylglycerol synthetase (n-C18:0) | CTP + H+ + 1,2-dioctadecanoyl-sn-glycerol 3-phosphate → CDP-1,2-dioctadecanoylglycerol + Diphosphate | cytosol | 2.7.7.41 | cdsA | -
CDAPPA180: CDP-Diacylglycerol pyrophostatase (n-C18:0) | CDP-1,2-dioctadecanoylglycerol + H2O → CMP + 2 H+ + 1,2-dioctadecanoyl-sn-glycerol 3-phosphate | cytosol | 3.6.1.26 | cdh | -
PAPA180: Phosphatidate phosphatase (n-C18:0) | H2O + 1,2-dioctadecanoyl-sn-glycerol 3-phosphate → 1,2-Diacyl-sn-glycerol (dioctadecanoyl, n-C18:0) + Phosphate | cytosol | - | pgpB | -
DAGK180: Diacylglycerol kinase (n-C18:0) | 1,2-Diacyl-sn-glycerol (dioctadecanoyl, n-C18:0) + ATP → ADP + H+ + 1,2-dioctadecanoyl-sn-glycerol 3-phosphate | cytosol | - | dgkA | -
PSSA180: Phosphatidylserine syntase (n-C18:0) | CDP-1,2-dioctadecanoylglycerol + L-Serine → CMP + H+ + Phosphatidylserine (dioctadecanoyl, n-C18:0) | cytosol | 2.7.8.8 | pssA | -
PSD180: Phosphatidylserine decarboxylase (n-C18:0) | H+ + Phosphatidylserine (dioctadecanoyl, n-C18:0) → CO2 + Phosphatidylethanolamine (dioctadecanoyl, n-C18:0) | cytosol | 4.1.1.65 | psd | -
PGSA180: Phosphatidylglycerol synthase (n-C18:0) | CDP-1,2-dioctadecanoylglycerol + Glycerol 3-phosphate → CMP + H+ + Phosphatidylglycerophosphate (dioctadecanoyl, n-C18:0) | cytosol | 2.7.8.5 | pgsA | -
PGPP180: Phosphatidylglycerol phosphate phosphatase (n-C18:0) | H2O + Phosphatidylglycerophosphate (dioctadecanoyl, n-C18:0) → Phosphatidylglycerol (dioctadecanoyl, n-C18:0) + Phosphate | cytosol | 3.1.3.27 | pgpA or pgpB | -
LPLIPAL2ATE180: Lysophospholipase L2 (acyltransferase, 2-acyl-glycerophosphoethanolamine, n-C18:0) | 2-Acyl-sn-glycero-3-phosphoethanolamine (n-C18:0) + Phosphatidylglycerol (dioctadecanoyl, n-C18:0) → Acyl phosphatidylglycerol (n-C18:0) + Sn-Glycero-3-phosphoethanolamine | cytosol | - | pldB | -
LPLIPAL2ATG180: Lysophospholipase L2 (acyltransferase, 2-acyl-glycerophosphoglycerol, n-C18:0) | 2-Acyl-sn-glycero-3-phosphoglycerol (n-C18:0) + Phosphatidylglycerol (dioctadecanoyl, n-C18:0) → Acyl phosphatidylglycerol (n-C18:0) + Glycerophosphoglycerol | cytosol | - | pldB | -
APG3PAT181: Acyl-phosphate:glycerol-3-phosphate acyltransferase (C18:1) | Glycerol 3-phosphate + Octadecanoyl-phosphate (n-C18:1) → 1-octadec-11-enoyl-sn-glycerol 3-phosphate + H+ + Phosphate | cytosol | - | ygiH | -
AGPAT181: 1-octadec-7-enoyl-sn-glycerol 3-phosphate O-acyltransferase (n-C18:1) | 1-octadec-11-enoyl-sn-glycerol 3-phosphate + Cis-octadec-11-enoyl-[acyl-carrier protein] (n-C18:1) → Acyl carrier protein + 1,2-dioctadec-11-enoyl-sn-glycerol 3-phosphate | cytosol | 2.3.1.51 | plsC | -
DASYN181: CDP-diacylglycerol synthetase (n-C18:1) | CTP + H+ + 1,2-dioctadec-11-enoyl-sn-glycerol 3-phosphate → CDP-1,2-dioctadec-11-enoylglycerol + Diphosphate | cytosol | 2.7.7.41 | cdsA | -
CDAPPA181: CDP-Diacylglycerol pyrophostatase (n-C18:1) | CDP-1,2-dioctadec-11-enoylglycerol + H2O → CMP + 2 H+ + 1,2-dioctadec-11-enoyl-sn-glycerol 3-phosphate | cytosol | 3.6.1.26 | cdh | -
PAPA181: Phosphatidate phosphatase (n-C18:1) | H2O + 1,2-dioctadec-11-enoyl-sn-glycerol 3-phosphate → 1,2-Diacyl-sn-glycerol (dioctadec-11-enoyl, n-C18:1) + Phosphate | cytosol | - | pgpB | -
DAGK181: Diacylglycerol kinase (n-C18:1) | 1,2-Diacyl-sn-glycerol (dioctadec-11-enoyl, n-C18:1) + ATP → ADP + H+ + 1,2-dioctadec-11-enoyl-sn-glycerol 3-phosphate | cytosol | - | dgkA | -
PSSA181: Phosphatidylserine syntase (n-C18:1) | CDP-1,2-dioctadec-11-enoylglycerol + L-Serine → CMP + H+ + Phosphatidylserine (dioctadec-11-enoyl, n-C18:1) | cytosol | 2.7.8.8 | pssA | -
PSD181: Phosphatidylserine decarboxylase (n-C18:1) | H+ + Phosphatidylserine (dioctadec-11-enoyl, n-C18:1) → CO2 + Phosphatidylethanolamine (dioctadec-11-enoyl, n-C18:1) | cytosol | 4.1.1.65 | psd | -
CFAS180E: Cyclopropane fatty acid synthase (Phosphatidylethanolamine, n-C18:0) | 2 S-Adenosyl-L-methionine + Phosphatidylethanolamine (dioctadec-11-enoyl, n-C18:1) → 2 S-Adenosyl-L-homocysteine + Cyclopropane phosphatidylethanolamine (dioctadec-11,12-cyclo-anoyl, n-C18:0 cyclo) + 2 H+ | cytosol | 2.1.1.79 | cfa | -
PGSA181: Phosphatidylglycerol synthase (n-C18:1) | CDP-1,2-dioctadec-11-enoylglycerol + Glycerol 3-phosphate → CMP + H+ + Phosphatidylglycerophosphate (dioctadec-11-enoyl, n-C18:1) | cytosol | 2.7.8.5 | pgsA | -
PGPP181: Phosphatidylglycerol phosphate phosphatase (n-C18:1) | H2O + Phosphatidylglycerophosphate (dioctadec-11-enoyl, n-C18:1) → Phosphatidylglycerol (dioctadec-11-enoyl, n-C18:1) + Phosphate | cytosol | 3.1.3.27 | pgpB or pgpA | -
CFAS180G: Cyclopropane fatty acid synthase (Phosphatidylglycerol, n-C18:0) | 2 S-Adenosyl-L-methionine + Phosphatidylglycerol (dioctadec-11-enoyl, n-C18:1) → 2 S-Adenosyl-L-homocysteine + Cyclopropane phosphatidylglycerol (dioctadec-11,12-cyclo-anoyl, n-C18:0 cyclo) + 2 H+ | cytosol | 2.1.1.79 | cfa | -
LPLIPAL2ATE181: Lysophospholipase L2 (acyltransferase, 2-acyl-glycerophosphoethanolamine, n-C18:1) | 2-Acyl-sn-glycero-3-phosphoethanolamine (n-C18:1) + Phosphatidylglycerol (dioctadec-11-enoyl, n-C18:1) → Acyl phosphatidylglycerol (n-C18:1) + Sn-Glycero-3-phosphoethanolamine | cytosol | - | pldB | -
LPLIPAL2ATG181: Lysophospholipase L2 (acyltransferase, 2-acyl-glycerophosphoglycerol, n-C18:1) | 2-Acyl-sn-glycero-3-phosphoglycerol (n-C18:1) + Phosphatidylglycerol (dioctadec-11-enoyl, n-C18:1) → Acyl phosphatidylglycerol (n-C18:1) + Glycerophosphoglycerol | cytosol | - | pldB | -
G3PAT120: Glycerol-3-phosphate acyltransferase (C12:0) | Dodecanoyl-ACP (n-C12:0ACP) + Glycerol 3-phosphate → 1-dodecanoyl-sn-glycerol 3-phosphate + Acyl carrier protein | cytosol | 2.3.1.15 | acpP and plsB | -
G3PAT140: Glycerol-3-phosphate acyltransferase (C14:0) | Glycerol 3-phosphate + Myristoyl-ACP (n-C14:0ACP) → 1-tetradecanoyl-sn-glycerol 3-phosphate + Acyl carrier protein | cytosol | 2.3.1.15 | acpP and plsB | -
G3PAT141: Glycerol-3-phosphate acyltransferase (C14:1) | Glycerol 3-phosphate + Cis-tetradec-7-enoyl-[acyl-carrier protein] (n-C14:1) → 1-tetradec-7-enoyl-sn-glycerol 3-phosphate + Acyl carrier protein | cytosol | 2.3.1.15 | acpP and plsB | -
G3PAT160: Glycerol-3-phosphate acyltransferase (C16:0) | Glycerol 3-phosphate + Palmitoyl-ACP (n-C16:0ACP) → 1-hexadecanoyl-sn-glycerol 3-phosphate + Acyl carrier protein | cytosol | 2.3.1.15 | acpP and plsB | -
G3PAT161: Glycerol-3-phosphate acyltransferase (C16:1) | Glycerol 3-phosphate + Cis-hexadec-9-enoyl-[acyl-carrier protein] (n-C16:1) → 1-hexadec-9-enoyl-sn-glycerol 3-phosphate + Acyl carrier protein | cytosol | 2.3.1.15 | acpP and plsB | -
G3PAT180: Glycerol-3-phosphate acyltransferase (C18:0) | Glycerol 3-phosphate + Octadecanoyl-ACP (n-C18:0ACP) → 1-octadecanoyl-sn-glycerol 3-phosphate + Acyl carrier protein | cytosol | 2.3.1.15 | acpP and plsB | -
G3PAT181: Glycerol-3-phosphate acyltransferase (C18:1) | Glycerol 3-phosphate + Cis-octadec-11-enoyl-[acyl-carrier protein] (n-C18:1) → 1-octadec-11-enoyl-sn-glycerol 3-phosphate + Acyl carrier protein | cytosol | 2.3.1.15 | acpP and plsB | -
LPLIPAL2ATG120: Lysophospholipase L2 (acyltransferase, 2-acyl-glycerophosphoglycerol, n-C12:0) | 2-Acyl-sn-glycero-3-phosphoglycerol (n-C12:0) + Phosphatidylglycerol (didodecanoyl, n-C12:0) → Acyl phosphatidylglycerol (n-C12:0) + Glycerophosphoglycerol | cytosol | - | pldB | -
APH120: Acylphosphatase (C12:0) | Dodecanoly-phosphate (n-C12:0) + H2O → Dodecanoate (n-C12:0) + 2 H+ + Phosphate | cytosol | - | yccX | -
2AGPEAT120: 2-acyl-glycerophospho-ethanolamine acyltransferase (n-C12:0) | 2-Acyl-sn-glycero-3-phosphoethanolamine (n-C12:0) + ATP + Dodecanoate (n-C12:0) → AMP + Phosphatidylethanolamine (didodecanoyl, n-C12:0) + Diphosphate | cytosol | - | aas | -
2AGPGAT120: 2-acyl-glycerophospho-glycerol acyltransferase (n-C12:0) | 2-Acyl-sn-glycero-3-phosphoglycerol (n-C12:0) + ATP + Dodecanoate (n-C12:0) → AMP + Phosphatidylglycerol (didodecanoyl, n-C12:0) + Diphosphate | cytosol | - | aas | -
ACPPAT140: Acyl-(acyl carrier protein):phosphate acyltransferase (C14:0) | H+ + Myristoyl-ACP (n-C14:0ACP) + Phosphate → Acyl carrier protein + Tetradecanoyl-phosphate (n-C14:0) | cytosol | - | acpP and plsX | -
APH140: Acylphosphatase (C14:0) | H2O + Tetradecanoyl-phosphate (n-C14:0) → 2 H+ + Phosphate + Tetradecanoate (n-C14:0) | cytosol | - | yccX | -
2AGPEAT140: 2-acyl-glycerophospho-ethanolamine acyltransferase (n-C14:0) | 2-Acyl-sn-glycero-3-phosphoethanolamine (n-C14:0) + ATP + Tetradecanoate (n-C14:0) → AMP + Phosphatidylethanolamine (ditetradecanoyl, n-C14:0) + Diphosphate | cytosol | - | aas | -
2AGPGAT140: 2-acyl-glycerophospho-glycerol acyltransferase (n-C14:0) | 2-Acyl-sn-glycero-3-phosphoglycerol (n-C14:0) + ATP + Tetradecanoate (n-C14:0) → AMP + Phosphatidylglycerol (ditetradecanoyl, n-C14:0) + Diphosphate | cytosol | - | aas | -
ACPPAT141: Acyl-(acyl carrier protein):phosphate acyltransferase (C14:1) | H+ + Phosphate + Cis-tetradec-7-enoyl-[acyl-carrier protein] (n-C14:1) → Acyl carrier protein + Tetradecanoyl-phosphate (n-C14:1) | cytosol | - | acpP and plsX | -
APH141: Acylphosphatase (C14:1) | H2O + Tetradecanoyl-phosphate (n-C14:1) → 2 H+ + Phosphate + Tetradecenoate (n-C14:1) | cytosol | - | yccX | -
2AGPEAT141: 2-acyl-glycerophospho-ethanolamine acyltransferase (n-C14:1) | 2-Acyl-sn-glycero-3-phosphoethanolamine (n-C14:1) + ATP + Tetradecenoate (n-C14:1) → AMP + Phosphatidylethanolamine (ditetradec-7-enoyl, n-C14:1) + Diphosphate | cytosol | - | aas | -
2AGPGAT141: 2-acyl-glycerophospho-glycerol acyltransferase (n-C14:1) | 2-Acyl-sn-glycero-3-phosphoglycerol (n-C14:1) + ATP + Tetradecenoate (n-C14:1) → AMP + Phosphatidylglycerol (ditetradec-7-enoyl, n-C14:1) + Diphosphate | cytosol | - | aas | -
ACPPAT160: Acyl-(acyl carrier protein):phosphate acyltransferase (C16:0) | H+ + Palmitoyl-ACP (n-C16:0ACP) + Phosphate → Acyl carrier protein + Hexadecanoyl-phosphate (n-C16:0) | cytosol | - | acpP and plsX | -
APH160: Acylphosphatase (C16:0) | H2O + Hexadecanoyl-phosphate (n-C16:0) → 2 H+ + Hexadecanoate (n-C16:0) + Phosphate | cytosol | - | yccX | -
2AGPEAT160: 2-acyl-glycerophospho-ethanolamine acyltransferase (n-C16:0) | 2-Acyl-sn-glycero-3-phosphoethanolamine (n-C16:0) + ATP + Hexadecanoate (n-C16:0) → AMP + Phosphatidylethanolamine (dihexadecanoyl, n-C16:0) + Diphosphate | cytosol | 2.3.1.40 | aas | -
2AGPGAT160: 2-acyl-glycerophospho-glycerol acyltransferase (n-C16:0) | 2-Acyl-sn-glycero-3-phosphoglycerol (n-C16:0) + ATP + Hexadecanoate (n-C16:0) → AMP + Phosphatidylglycerol (dihexadecanoyl, n-C16:0) + Diphosphate | cytosol | - | aas | -
ACPPAT161: Acyl-(acyl carrier protein):phosphate acyltransferase (C16:1) | H+ + Cis-hexadec-9-enoyl-[acyl-carrier protein] (n-C16:1) + Phosphate → Acyl carrier protein + Hexadecanoyl-phosphate (n-C16:1) | cytosol | - | acpP and plsX | -
APH161: Acylphosphatase (C16:1) | H2O + Hexadecanoyl-phosphate (n-C16:1) → 2 H+ + Hexadecenoate (n-C16:1) + Phosphate | cytosol | - | yccX | -
2AGPEAT161: 2-acyl-glycerophospho-ethanolamine acyltransferase (n-C16:1) | 2-Acyl-sn-glycero-3-phosphoethanolamine (n-C16:1) + ATP + Hexadecenoate (n-C16:1) → AMP + Phosphatidylethanolamine (dihexadec-9enoyl, n-C16:1) + Diphosphate | cytosol | - | aas | -
2AGPGAT161: 2-acyl-glycerophospho-glycerol acyltransferase (n-C16:1) | 2-Acyl-sn-glycero-3-phosphoglycerol (n-C16:1) + ATP + Hexadecenoate (n-C16:1) → AMP + Phosphatidylglycerol (dihexadec-9-enoyl, n-C16:1) + Diphosphate | cytosol | - | aas | -
ACPPAT180: Acyl-(acyl carrier protein):phosphate acyltransferase (C18:0) | H+ + Octadecanoyl-ACP (n-C18:0ACP) + Phosphate → Acyl carrier protein + Octadecanoyl-phosphate (n-C18:0) | cytosol | - | acpP and plsX | -
APH180: Acylphosphatase (C18:0) | H2O + Octadecanoyl-phosphate (n-C18:0) → 2 H+ + Octadecanoate (n-C18:0) + Phosphate | cytosol | - | yccX | -
2AGPEAT180: 2-acyl-glycerophospho-ethanolamine acyltransferase (n-C18:0) | 2-Acyl-sn-glycero-3-phosphoethanolamine (n-C18:0) + ATP + Octadecanoate (n-C18:0) → AMP + Phosphatidylethanolamine (dioctadecanoyl, n-C18:0) + Diphosphate | cytosol | 2.3.1.40 | aas | -
2AGPGAT180: 2-acyl-glycerophospho-glycerol acyltransferase (n-C18:0) | 2-Acyl-sn-glycero-3-phosphoglycerol (n-C18:0) + ATP + Octadecanoate (n-C18:0) → AMP + Phosphatidylglycerol (dioctadecanoyl, n-C18:0) + Diphosphate | cytosol | - | aas | -
ACPPAT181: Acyl-(acyl carrier protein):phosphate acyltransferase (C18:1) | H+ + Cis-octadec-11-enoyl-[acyl-carrier protein] (n-C18:1) + Phosphate → Acyl carrier protein + Octadecanoyl-phosphate (n-C18:1) | cytosol | - | acpP and plsX | -
APH181: Acylphosphatase (C18:1) | H2O + Octadecanoyl-phosphate (n-C18:1) → 2 H+ + Octadecenoate (n-C18:1) + Phosphate | cytosol | - | yccX | -
2AGPEAT181: 2-acyl-glycerophospho-ethanolamine acyltransferase (n-C18:1) | 2-Acyl-sn-glycero-3-phosphoethanolamine (n-C18:1) + ATP + Octadecenoate (n-C18:1) → AMP + Phosphatidylethanolamine (dioctadec-11-enoyl, n-C18:1) + Diphosphate | cytosol | - | aas | -
2AGPGAT181: 2-acyl-glycerophospho-glycerol acyltransferase (n-C18:1) | 2-Acyl-sn-glycero-3-phosphoglycerol (n-C18:1) + ATP + Octadecenoate (n-C18:1) → AMP + Phosphatidylglycerol (dioctadec-11-enoyl, n-C18:1) + Diphosphate | cytosol | - | aas | -